Decreased, Neuronal network function in adult brain leads to Sensory axonal peripheral neuropathy
Key event relationship 2656, AOP-Wiki
Upstream event: Decreased, Neuronal network function in adult brain
Downstream event: Sensory axonal peripheral neuropathy

Part of:
- Inhibition of AChE and activation of CYP2E1 leading to sensory axonal peripheral neuropathy and mortality (AOP 450)